Data on one enzyme class from the literature (BRENDA)
Reaction: GDP-mannose + GlcA-beta-(1->2)-D-Man-alpha-(1->3)-D-Glc-beta-(1->4)-D-Glc-alpha-1-diphospho-ditrans,octacis-undecaprenol = GDP + D-Man-beta-(1->4)- GlcA-beta-(1->2)-D-Man-alpha-(1->3)-D-Glc-beta-(1->4)-D-Glc-alpha-1-diphospho-ditrans,octacis-undecaprenol

Natural substrates and products:
- GDP-mannose + GlcA-beta-(1->2)-D-Man-alpha-(1->3)-D-Glc-beta-(1->4)-D-Glc-alpha-1-diphospho-dicis,octatrans-undecaprenol -> GDP + D-Man-beta-(1->4)-GlcA-beta-(1->2)-D-Man-alpha-(1->3)-D-Glc-beta-(1->4)-D-Glc-alpha-1-diphospho-dicis,octatrans-undecaprenol; Xanthomonas campestris [Katzen 1998]
- GDP-mannose + GlcA-beta-(1->2)-D-Man-alpha-(1->3)-D-Glc-beta-(1->4)-D-Glc-alpha-1-diphospho-dicis,octatrans-undecaprenol -> GDP + D-Man-beta-(1->4)-GlcA-beta-(1->2)-D-Man-alpha-(1->3)-D-Glc-beta-(1->4)-D-Glc-alpha-1-diphospho-dicis,octatrans-undecaprenol (GumK is involved in biosynthesis of the pentasaccharide repeating unit of xanthan. It is suggested that the wild-type Xanthomonas oryzae-produced xanthan is assembled by the sequential addition of UDP-glucose, UDP-glucose, GDP-mannose, UDP-glucuronic acid, and GDP-mannose onto a polyprenol phosphate carrier, by the glycosyltransferase homologues encoded by the gumD, gumM, gumH, gumK, and gumI genes, respectively); Xanthomonas oryzae [Kim 2008]

Substrates and products:
- ADP-mannose + GlcA-beta-(1->2)-D-Man-alpha-(1->3)-D-Glc-beta-(1->4)-D-Glc-alpha-1-diphospho-dicis,octatrans-undecaprenol -> ADP + D-Man-beta-(1->4)-GlcA-beta-(1->2)-D-Man-alpha-(1->3)-D-Glc-beta-(1->4)-D-Glc-alpha-1-diphospho-dicis,octatrans-undecaprenol (ADP-mannose can act as a mannose donor, yielding around 35% of the reaction product obtained by using GDP-mannose); Xanthomonas campestris [Salinas 2011]
- GDP-alpha D-glucose + GlcA-beta-(1->2)-D-Man-alpha-(1->3)-D-Glc-beta-(1->4)-D-Glc-alpha-1-diphospho-dicis,octatrans-undecaprenol -> GDP + D-Glc-beta-(1->4)-GlcA-beta-(1->2)-D-Man-alpha-(1->3)-D-Glc-beta-(1->4)-D-Glc-alpha-1-diphospho-dicis,octatrans-undecaprenol (less than 15% of the reaction product obtained by using GDP-mannose); Xanthomonas campestris [Salinas 2011]
- GDP-mannose + GlcA-beta-(1->2)-D-Man-alpha-(1->3)-D-Glc-beta-(1->4)-D-Glc-alpha-1-diphospho-dicis,octatrans-undecaprenol -> GDP + D-Man-beta-(1->4)-GlcA-beta-(1->2)-D-Man-alpha-(1->3)-D-Glc-beta-(1->4)-D-Glc-alpha-1-diphospho-dicis,octatrans-undecaprenol (EDTA-treated Xanthomonas campestris cells are used as both enzyme preparation and lipid-P acceptor, and UDP-Glc, GDP-Man, and UDP-glucuronic acid are used as sugar donors. A linear pentasaccharide unit is assembled on a polyprenol-P lipid carrier by the sequential addition of glucose-1-P, glucose, mannose, glucuronic acid, and mannose); Xanthomonas campestris [Ielpi 1993]
- GDP-mannose + GlcA-beta-(1->2)-D-Man-alpha-(1->3)-D-Glc-beta-(1->4)-D-Glc-alpha-1-diphospho-dicis,octatrans-undecaprenol -> GDP + D-Man-beta-(1->4)-GlcA-beta-(1->2)-D-Man-alpha-(1->3)-D-Glc-beta-(1->4)-D-Glc-alpha-1-diphospho-dicis,octatrans-undecaprenol (enzyme is a nonprocessive beta-mannosyltransferase catalyzing the transfer of a mannose residue from GDP-Man to glucuronic acid-beta-1,2-mannose-alpha-1,3-glucose-beta-1,4-glucose-PP-polyisoprenyl to form the lipid-linked pentasaccharide); Xanthomonas campestris [Salinas 2011]

Activators (+):
- dodecylmaltoside (maximal activity in the presence of dodecylmaltoside at a concentration of 33.3 critical micelle concentration); Xanthomonas campestris [Salinas 2011]
- Triton X-100 (maximal activity at 133 critical micelle concentration or 32 mM or 2%, representing about 45% of that observed with dodecylmaltoside); Xanthomonas campestris [Salinas 2011]

Function:
- malfunction (decreased amount of the exopolysaccharide produced by the gumI mutant strain SJ1021 may be due to incomplete polymerization of the tetrasaccharide repeating units. Although this strain is not fully capable of producing the pentasaccharide repeating units, the absence of a terminal mannose residue in xanthan does not affect the full virulence of Xanthomonas oryzae); Xanthomonas oryzae [Kim 2008]
- malfunction (from the biochemical analysis of a defined set of Xanthomonas campestris gum mutants, experimental data are reported for assigning functions to the products of the gum genes. Inactivation of gumK completely abolishes in vitro polymer formation. Permeabilized cells are incubated with UDP-glucose, GDPmannose, and UDP-glucuronic acid, one of them labeled in the sugar moiety. Accumulating intermediates are analysed. Accumulation of GlcA-beta-(1->2)-D-Man-alpha-(1->3)-D-Glc-beta-(1->4)-D-Glc-alpha1-diphospho-(lipid carrier) in the gumI deletion strain. Mutations in gumI have less effect on the amount of in vitro produced polysaccharide. The gumI deletion strain produces about 10% of the polymer amount produced by the wild-type strain); Xanthomonas campestris [Katzen 1998]
- physiological function (GumI is involved in biosynthesis of the pentasaccharide repeating unit of xanthan); Xanthomonas oryzae [Kim 2008]
- physiological function (the enzyme is involved in biosynthesis of xanthan); Xanthomonas campestris [Katzen 1998]

Localisation:
- membrane (monotopic membrane protein); Xanthomonas campestris [Salinas 2011]

Subunits:
- x * 36000, SDS-PAGE, recombinant protein; Xanthomonas campestris [Salinas 2011]

Molecular weight:
- 36000 Da (x * 36000, SDS-PAGE, recombinant protein); Xanthomonas campestris [Salinas 2011]

pH optimum:
- 8; Xanthomonas campestris [Salinas 2011]

pH range:
- 7.5-9.5; Xanthomonas campestris [Salinas 2011]

Temperature optimum:
- 35 °C; Xanthomonas campestris [Salinas 2011]

Temperature range:
- 20 °C (about 80% of maximum activity); Xanthomonas campestris [Salinas 2011]
- 60 °C (almost complete loss of activity); Xanthomonas campestris [Salinas 2011]

Storage:
- -20°C, purified protein at 5 mg/ml is stable for at least 5 months; Xanthomonas campestris [Salinas 2011]
- 4°C, purified protein at 5 mg/ml is stable for at least 1 month at 4°C; Xanthomonas campestris [Salinas 2011]

Cloning:
- expression in Escherichia coli; Xanthomonas campestris [Salinas 2011]

Application:
- synthesis (the enzyme is involved in biosynthesis of xanthan, an industrially important exopolysaccharide); Xanthomonas campestris [Katzen 1998]

Enzyme: EC 2.4.1.251: GlcA-beta-(1->2)-D-Man-alpha-(1->3)-D-Glc-beta-(1->4)-D-Glc-alpha-1-diphospho-ditrans,octacis-undecaprenol 4-beta-mannosyltransferase.
Class: Transferases > Glycosyltransferases > Hexosyltransferases
Synonyms: gumI
MetaCyc pathways: xanthan biosynthesis
Protein:
- Xanthomonas campestris [Ielpi 1993]
- pv. campestris; Xanthomonas campestris [Katzen 1998]
- pv. oryzae; Xanthomonas oryzae [Kim 2008]
- gumI (Q56775); Xanthomonas campestris [Salinas 2011]
Names used:
- gumI; Xanthomonas oryzae, Xanthomonas campestris [Kim 2008, Katzen 1998, Salinas 2011]

References:
[Kim 2008] Kim, S.Y.; Kim, J.G.; Lee, B.M.; Cho, J.Y. Mutational analysis of the gum gene cluster required for xanthan biosynthesis in Xanthomonas oryzae pv oryzae (2008), Biotechnol. Lett., 31, 265-270.
[Ielpi 1993] Ielpi, L.; Couso, R.O.; Dankert, M.A. Sequential assembly and polymerization of the polyprenol-linked pentasaccharide repeating unit of the xanthan polysaccharide in Xanthomonas campestris (1993), J. Bacteriol., 175, 2490-2500.
[Katzen 1998] Katzen, F.; Ferreiro, D.U.; Oddo, C.G.; Ielmini, M.V.; Becker, A.; Pühler, A.; Ielpi, L. Xanthomonas campestris pv. campestris gum mutants: effects on xanthan biosynthesis and plant virulence (1998), J. Bacteriol., 180, 1607-1617.
[Salinas 2011] Salinas, S.R.; Bianco, M.I.; Barreras, M.; Ielpi, L. Expression, purification and biochemical characterization of GumI, a monotopic membrane GDP-mannose:glycolipid 4-beta-D-mannosyltransferase from Xanthomonas campestris pv. campestris (2011), Glycobiology, 21, 903-913.